A compound

Properties
- Formula: C8H11NO
- Exact mass: 137.0841
- Mol weight: 137.18

This compound is para-Cresidine.
KEGG compound C19216
Also called: p-Cresidine

Cross-references
- CAS: 120-71-8
- PubChem: 124489888
- PDB-CCD: ZZT[PDBj]
